Peroxides
Rattus norvegicus, Comparative Toxicogenomics Database, MeSH D010545

Interactions in context:
- Acetylcysteine inhibits the reaction [EGF protein results in increased abundance of Peroxides] (PMID 11158190)
- EGF protein results in increased abundance of Peroxides (PMID 11158190)
- Selenium inhibits the reaction [EGF protein results in increased abundance of Peroxides] (PMID 11158190)
- IL1B protein results in increased abundance of Peroxides (PMID 7515058)
- [chromium hexavalent ion results in increased activity of MAPK1 protein] which results in increased abundance of Peroxides (PMID 8616849)
- [chromium hexavalent ion results in increased activity of MAPK3 protein] which results in increased abundance of Peroxides (PMID 8616849)
- TGFB1 protein promotes the reaction [Clofibrate results in increased abundance of Peroxides] (PMID 9806150)
- TGFB1 protein promotes the reaction [Phenobarbital results in increased abundance of Peroxides] (PMID 9806150)
- TGFB1 protein results in increased abundance of Peroxides (PMID 7515058, 9806150)

Effects on cell and tissue processes:
- geraniol inhibits the reaction [[Streptozocin results in increased positive regulation of reactive oxygen species biosynthetic process] which results in increased abundance of Peroxides], in Sciatic Nerve, Cytosol (PMID 24752916)
- geraniol inhibits the reaction [[Streptozocin results in increased positive regulation of reactive oxygen species biosynthetic process] which results in increased abundance of Peroxides], in Neocortex (PMID 24752916)
- geraniol inhibits the reaction [[Streptozocin results in increased positive regulation of reactive oxygen species biosynthetic process] which results in increased abundance of Peroxides], in Hippocampus (PMID 24752916)
- geraniol inhibits the reaction [[Streptozocin results in increased positive regulation of reactive oxygen species biosynthetic process] which results in increased abundance of Peroxides], in Cerebellum, Mitochondria (PMID 24752916)
- geraniol inhibits the reaction [[Streptozocin results in increased positive regulation of reactive oxygen species biosynthetic process] which results in increased abundance of Peroxides], in Corpus Striatum, Mitochondria (PMID 24752916)
- [Glucose results in increased positive regulation of reactive oxygen species biosynthetic process] which results in increased abundance of Peroxides, in Insulin-Secreting Cells, Cell Line, Tumor (PMID 28027979)
- [Palmitic Acid results in increased positive regulation of reactive oxygen species biosynthetic process] which results in increased abundance of Peroxides, in Insulin-Secreting Cells, Cell Line, Tumor (PMID 28027979)
- [Streptozocin results in increased positive regulation of reactive oxygen species biosynthetic process] which results in increased abundance of Peroxides, in Sciatic Nerve, Cytosol (PMID 24752916)
- [Streptozocin results in increased positive regulation of reactive oxygen species biosynthetic process] which results in increased abundance of Peroxides, in Neocortex (PMID 24752916)
- [Streptozocin results in increased positive regulation of reactive oxygen species biosynthetic process] which results in increased abundance of Peroxides, in Cerebellum (PMID 24752916)
- [Streptozocin results in increased positive regulation of reactive oxygen species biosynthetic process] which results in increased abundance of Peroxides, in Corpus Striatum (PMID 24752916)
- [Streptozocin results in increased positive regulation of reactive oxygen species biosynthetic process] which results in increased abundance of Peroxides, in Hippocampus (PMID 24752916)
